EC 2.7.1.50: hydroxyethylthiazole kinase (BRENDA)
Reaction: ATP + 4-methyl-5-(2-hydroxyethyl)thiazole = ADP + 4-methyl-5-(2-phosphonooxyethyl)thiazole
Class: Transferases > Transferring phosphorus-containing groups > Phosphotransferases with an alcohol group as acceptor
Synonyms: 4-methyl-5-(beta-hydroxyethyl) thiazole kinase, 4-methyl-5-(beta-hydroxyethyl)thiazole kinase, 4-methyl-5-beta-hydroxyethylthiazole kinase, 4-methyl-5-beta-hydroxyethylthiazole kinase , 4-methyl-5-hydroxyethylthiazole kinase, hydroxyethylthiazole kinase/thiamine-phosphate pyrophosphorylase, kinase, hydroxyethylthiazole (phosphorylating), More, TH kinase, THI6, ThiK, ThiM, THZ kinase
BRENDA pathways: vitamin B1 metabolism
KEGG pathways: Thiamine metabolism
MetaCyc pathways: thiamine diphosphate salvage II; thiamine diphosphate salvage IV (yeast); thiamine phosphate formation from pyrithiamine and oxythiamine (yeast)

Protein in Escherichia coli: thiM (P76423) [Tani 2016]
Substrates and products in Escherichia coli: ATP + 4-methyl-5-(2-hydroxyethyl)thiazole -> ADP + 4-methyl-5-(2-phosphonooxyethyl)thiazole [Tani 2016]; CTP + 4-methyl-5-(2-hydroxyethyl)thiazole -> CDP + 4-methyl-5-(2-phosphonooxyethyl)thiazole [Tani 2016]; dATP + 4-methyl-5-(2-hydroxyethyl)thiazole -> dADP + 4-methyl-5-(2-phosphonooxyethyl)thiazole (the enzyme shows a preference for dATP as a phosphate donor over ATP) [Tani 2016]; dCTP + 4-methyl-5-(2-hydroxyethyl)thiazole -> dCDP + 4-methyl-5-(2-phosphonooxyethyl)thiazole [Tani 2016]; dGTP + 4-methyl-5-(2-hydroxyethyl)thiazole -> dGDP + 4-methyl-5-(2-phosphonooxyethyl)thiazole [Tani 2016]; dUTP + 4-methyl-5-(2-hydroxyethyl)thiazole -> dUDP + 4-methyl-5-(2-phosphonooxyethyl)thiazole [Tani 2016]; GTP + 4-methyl-5-(2-hydroxyethyl)thiazole -> GDP + 4-methyl-5-(2-phosphonooxyethyl)thiazole [Tani 2016]; TTP + 4-methyl-5-(2-hydroxyethyl)thiazole -> TDP + 4-methyl-5-(2-phosphonooxyethyl)thiazole [Tani 2016]; UTP + 4-methyl-5-(2-hydroxyethyl)thiazole -> UDP + 4-methyl-5-(2-phosphonooxyethyl)thiazole [Tani 2016]
Metals and ions in Escherichia coli: Co2+ (highest activity in the presence of Co2+) [Tani 2016]; Mg2+ (activates) [Tani 2016]
Specific activity in Escherichia coli: 0.9 µmol/min/mg (with UTP as phosphate donor, in the presence of Mg2+, at pH 10.0 and 50°C) [Tani 2016]; 1.1 µmol/min/mg (with CTP as phosphate donor, in the presence of Mg2+, at pH 10.0 and 50°C) [Tani 2016]; 1.4 µmol/min/mg (with ATP as phosphate donor, in the presence of Mg2+, at pH 10.0 and 50°C) [Tani 2016]; 3.2 µmol/min/mg (with GTP as phosphate donor, in the presence of Mg2+, at pH 10.0 and 50°C) [Tani 2016]; 3.9 µmol/min/mg (with dCTP as phosphate donor, in the presence of Mg2+, at pH 10.0 and 50°C) [Tani 2016]; 4 µmol/min/mg (with dUTP as phosphate donor, in the presence of Mg2+, at pH 10.0 and 50°C) [Tani 2016]; 4.3 µmol/min/mg (with UTP as phosphate donor, in the presence of Co2+, at pH 10.0 and 50°C) [Tani 2016]; 5.2 µmol/min/mg (with CTP as phosphate donor, in the presence of Co2+, at pH 10.0 and 50°C) [Tani 2016]; 8.9 µmol/min/mg (with TTP as phosphate donor, in the presence of Mg2+, at pH 10.0 and 50°C) [Tani 2016]; 9.2 µmol/min/mg (with dATP as phosphate donor, in the presence of Mg2+, at pH 10.0 and 50°C) [Tani 2016]; 11 µmol/min/mg (with ATP as phosphate donor, in the presence of Co2+, at pH 10.0 and 50°C) [Tani 2016]; 11 µmol/min/mg (with dGTP as phosphate donor, in the presence of Co2+, at pH 10.0 and 50°C) [Tani 2016]; 14 µmol/min/mg (with dGTP as phosphate donor, in the presence of Mg2+, at pH 10.0 and 50°C) [Tani 2016]; 14 µmol/min/mg (with dUTP as phosphate donor, in the presence of Co2+, at pH 10.0 and 50°C) [Tani 2016]; 15 µmol/min/mg (with dCTP as phosphate donor, in the presence of Co2+, at pH 10.0 and 50°C) [Tani 2016]; 24 µmol/min/mg (with GTP as phosphate donor, in the presence of Co2+, at pH 10.0 and 50°C) [Tani 2016]; 37 µmol/min/mg (with dATP as phosphate donor, in the presence of Co2+, at pH 10.0 and 50°C) [Tani 2016]; 45 µmol/min/mg (with TTP as phosphate donor, in the presence of Co2+, at pH 10.0 and 50°C) [Tani 2016]
Subunits in Escherichia coli: x * 28000, SDS-PAGE [Tani 2016]; x * 28100, calculated from amino acid sequence [Tani 2016]
Molecular weight in Escherichia coli: 28000 Da (x * 28000, SDS-PAGE) [Tani 2016]; 28100 Da [Tani 2016]
Thermal stability in Escherichia coli: 30-60 °C (no decrease in the enzyme activity is detected at temperatures lower than 50°C, although about 60% of its original activity is lost at 60°C after 20 min) [Tani 2016]
Purification in Escherichia coli: ammonium sulfate precipitation, Ni-NTA column chromatography, and gel filtration [Tani 2016]
Names used in Escherichia coli: 4-methyl-5-hydroxyethylthiazole kinase [Tani 2016]; ThiM [Tani 2016]

Protein in Saccharomyces cerevisiae: studied in [Camiener 1960]; mutant resistant to 2-amino-4-methyl-5-beta-hydroxyethylthiazole, an antimetabolite of 4-methyl-5-beta-hydroxyethylthiazole, deficient in activity of both EC 2.5.1.3 and EC 2.7.1.50; bifunctional enzyme with hydroxyethylthiazole kinase and thiamine-phosphate pyrophosphorylase activity [Kawasaki 1993]
Natural substrates and products in Saccharomyces cerevisiae: ATP + 4-methyl-5-(2-hydroxyethyl)thiazole -> ADP + 4-methyl-5-(2-phosphonooxyethyl)thiazole (enzyme involved in biosynthesis of thiamine) [Camiener 1960]; ATP + 4-methyl-5-(2-hydroxyethyl)thiazole -> ADP + 4-methyl-5-(2-phosphonooxyethyl)thiazole (the bifunctioinal enzyme hydroxyethylthiazole kinase/thiamine-phosphate pyrophosphorylase catalyzes two sequential steps in the synthesis of thiamin monophosphate from hydroxyethylthiazole) [Kawasaki 1993]
Substrates and products in Saccharomyces cerevisiae: ATP + 4-methyl-5-(2-hydroxyethyl)thiazole -> ADP + 4-methyl-5-(2-phosphonooxyethyl)thiazole [Camiener 1960, Kawasaki 1993]; ADP + 4-methyl-5-(2-hydroxyethyl)thiazole -> AMP + 4-methyl-5-(2-phosphonooxyethyl)thiazole (3.4% of the activity with ATP) [Kawasaki 1993]; ATP + 5-(2-hydroxyethyl)-4-methylthiazole -> ADP + 4-methyl-5-(2-phosphoethyl)-thiazole [Kawasaki 1993]; CTP + 4-methyl-5-(2-hydroxyethyl)thiazole -> CDP + 4-methyl-5-(2-phosphonooxyethyl)thiazole (13.7% of the activity with ATP) [Kawasaki 1993]; dATP + 4-methyl-5-(2-hydroxyethyl)thiazole -> dADP + 4-methyl-5-(2-phosphonooxyethyl)thiazole (24.8% of the activity with ATP) [Kawasaki 1993]; GTP + 4-methyl-5-(2-hydroxyethyl)thiazole -> GDP + 4-methyl-5-(2-phosphonooxyethyl)thiazole (3.2% of the activity with ATP) [Kawasaki 1993]; UTP + 4-methyl-5-(2-hydroxyethyl)thiazole -> UDP + 4-methyl-5-(2-phosphonooxyethyl)thiazole (75.1% of the activity with ATP) [Kawasaki 1993]
Metals and ions in Saccharomyces cerevisiae: Mg2+ (required) [Camiener 1960]; Co2+ (10 mM, stimulates as effectively as Mg2+) [Kawasaki 1993]; Mg2+ (10 mM, stimulates as effectively as Co2+) [Kawasaki 1993]; Mn2+ (stimulates, 42.7% as effectively as Mg2+) [Kawasaki 1993]
Inhibitors (-) in Saccharomyces cerevisiae: 2-Aminohydroxyethylthiazole [Kawasaki 1993]; PCMB (0.01 mM, 98.5% inhibition, inhibition prevented by addition of 2-mercaptoethanol) [Kawasaki 1993]
Ki in Saccharomyces cerevisiae: 0.0021 mM for 2-Aminohydroxyethylthiazole (pH 7.5, 37°C) [Kawasaki 1993]
KM in Saccharomyces cerevisiae: 0.0057 mM for 5-(2-hydroxyethyl)-4-methylthiazole (pH 7.5, 37°C) [Kawasaki 1993]; 0.79 mM for ATP (pH 7.5, 37°C) [Kawasaki 1993]
Specific activity in Saccharomyces cerevisiae: 0.53 µmol/min/mg [Kawasaki 1993]
Subunits in Saccharomyces cerevisiae: octamer (8 * 60000, bifunctional enzyme with hydroxyethylthiazole kinase and thiamine-phosphate pyrophosphorylase activity, SDS-PAGE) [Kawasaki 1993]
Molecular weight in Saccharomyces cerevisiae: 60000 Da (8 * 60000, bifunctional enzyme with hydroxyethylthiazole kinase and thiamine-phosphate pyrophosphorylase activity, SDS-PAGE) [Kawasaki 1993]; 470000 Da (bifunctional enzyme with hydroxyethylthiazole kinase and thiamine-phosphate pyrophosphorylase activity, gel filtration) [Kawasaki 1993]
pH optimum in Saccharomyces cerevisiae: 7.7 [Kawasaki 1993]
pH range in Saccharomyces cerevisiae: 7.4-9.2 (pH 7.4: about 80% of activity maximum, pH 9.2: about 25% of activity maximum) [Kawasaki 1993]
Storage in Saccharomyces cerevisiae: -80°C, about 50% loss of activity after 1 month [Kawasaki 1993]
Purification in Saccharomyces cerevisiae: bifunctional enzyme with hydroxyethylthiazole kinase and thiamine-phosphate pyrophosphorylase activity [Kawasaki 1993]
Names used in Saccharomyces cerevisiae: hydroxyethylthiazole kinase/thiamine-phosphate pyrophosphorylase (bifunctional enzyme with hydroxyethylthiazole kinase and thiamine-phosphate pyrophosphorylase activity) [Kawasaki 1993]

Protein in Staphylococcus aureus: thiM (Q6GEY3) [Drebes 2016]
Natural substrates and products in Staphylococcus aureus: ATP + 4-methyl-5-(2-hydroxyethyl)thiazole -> ADP + 4-methyl-5-(2-phosphooxyethyl)thiazole [Drebes 2016]
Substrates and products in Staphylococcus aureus: ATP + 1,3,5-trimethyl-4-(2-hydroxyethyl)pyrazole => ADP + 2-(1,3,5-trimethyl-1H-pyrazol-4-yl)ethyl phosphate (cpd1) [Drebes 2016]; ATP + 2-methyl-3-(2-hydroxyethyl)imidazole => ADP + 2-(2-methyl-1H-imidazol-1-yl)ethyl phosphate (cpd2) [Drebes 2016]; enzyme-substrate binding structure analysis, overview [Drebes 2016]
Metals and ions in Staphylococcus aureus: Mg2+ (4-methyl-5-(2-hydroxyethyl)thiazole (THZ) forms six direct H-bonds to residues M39, P37, G61, T186 and C190. For the ThiM-THZ complex four Mg2+ ions, essential for the phosphor transfer reaction, are located within four active sites of the two trimers in the asymmetric unit. The Mg2+ ions are coordinated by residues D88, K115 and E120 and one solvent water molecule. No Mg2+ ion is found in the native structure) [Drebes 2016]
KM in Staphylococcus aureus: 0.044 mM for 4-methyl-5-(2-hydroxyethyl)thiazole (pH 7.5, 37°C) [Drebes 2016]; 8.31 mM for 2-methyl-3-(2-hydroxyethyl)imidazole (pH 7.5, 37°C) [Drebes 2016]; 8.34 mM for 1,3,5-trimethyl-4-(2-hydroxyethyl)pyrazole (pH 7.5, 37°C) [Drebes 2016]
kcat in Staphylococcus aureus: 2.28 s-1 for 4-methyl-5-(2-hydroxyethyl)thiazole (pH 7.5, 37°C) [Drebes 2016]; 3.58 s-1 for 1,3,5-trimethyl-4-(2-hydroxyethyl)pyrazole (pH 7.5, 37°C) [Drebes 2016]; 3.63 s-1 for 2-methyl-3-(2-hydroxyethyl)imidazole (pH 7.5, 37°C) [Drebes 2016]
kcat/KM in Staphylococcus aureus: 0.489 mM-1 s-1 for 2-methyl-3-(2-hydroxyethyl)imidazole (pH 7.5, 37°C) [Drebes 2016]; 0.49 mM-1 s-1 for 1,3,5-trimethyl-4-(2-hydroxyethyl)pyrazole (pH 7.5, 37°C) [Drebes 2016]; 51.81 mM-1 s-1 for 4-methyl-5-(2-hydroxyethyl)thiazole (pH 7.5, 37°C) [Drebes 2016]
Specific activity in Staphylococcus aureus: 4.88 µmol/min/mg (substrate 4-methyl-5-(2-hydroxyethyl)thiazole, pH 7.5, 37°C) [Drebes 2016]; 7.3 µmol/min/mg (substrate 1,3,5-trimethyl-4-(2-hydroxyethyl)pyrazole, pH 7.5, 37°C) [Drebes 2016]; 7.42 µmol/min/mg (substrate 2-methyl-3-(2-hydroxyethyl)imidazole, pH 7.5, 37°C) [Drebes 2016]
Function in Staphylococcus aureus: malfunction (thiamin analogous compounds, when introduced into the vitamin B1 biosynthetic pathway and further converted into non-functional cofactors by the bacterium, can function as prodrugs which thus block various cofactor dependent pathways) [Drebes 2016]; metabolism (enzyme ThiM is involved in the vitamin B1 (thiamin) biosynthetic pathway) [Drebes 2016]; physiological function (enzyme ThiM is involved in the vitamin B1 (thiamin) biosynthetic pathway. Thiamin in its activated form, thiamin diphosphate, is an essential cofactor for all organisms) [Drebes 2016]
Subunits in Staphylococcus aureus: homotrimer (the quaternary structure of SaThiM is a triangular homotrimer with dimensions of approximately 72 A on a side and 47 A thick with three independent active sites, each located within interface regions between two monomers. Secondary structure of SaThiM consists of approximately 50% alpha-helical and approximately 18% beeta-sheet structural elements, overview) [Drebes 2016]
pH optimum in Staphylococcus aureus: 7.5 (assay at) [Drebes 2016]
Temperature optimum in Staphylococcus aureus: 37 °C (assay at) [Drebes 2016]
Crystal structure in Staphylococcus aureus: purified enzyme SaThiM in apoform and in complexes with the natural substrate 5-(hydroxyethyl)-4-methylthiazole (THZ) and two selected substrate analogues, cpd1 and cpd2, sitting drop vapor diffusion method using 10-20 mg/ml protein in 100 mM Tris, and 150 mM NaCl, pH 8.0, with an equal volume of 0.5 M magnesium formate, microcrystal seeding, with precipitant solution containing 18, 20 or 22% PEG 3350 w/v, 0.2 M magnesium formate, and 5% isopropanol (v/v), against a 0.5 ml reservoir of precipitant, X-ray diffraction structure determination and analysis at 1.62-2.09 A resolution. The homologue structure of Bacillus subtilis ThiK (PDB ID 1C3Q), sharing 38% sequence identity, is used as a search model for molecular replacement phasing [Drebes 2016]
Names used in Staphylococcus aureus: SaThiM [Drebes 2016]; ThiM [Drebes 2016]

Protein in Bacillus subtilis: thiM (P39593) [Campobasso 2000, Dyguda-Kazimierowicz 2007]; studied in [Dyguda 2004]
Reaction and mechanism in Bacillus subtilis: ATP + 4-methyl-5-(2-hydroxyethyl)thiazole = ADP + 4-methyl-5-(2-phosphooxyethyl)thiazole (catalytic mechanism of phosphoryl transfer reaction and role of active site residues, e.g. R121 and C198, calculated on the basis of data on crystal structures of ribokinase-like kinases, transition state stabilization involves an oxyanion hole and a magnesium ion) [Dyguda 2004]; ATP + 4-methyl-5-(2-hydroxyethyl)thiazole = ADP + 4-methyl-5-(2-phosphooxyethyl)thiazole (SN2-like mechanism, with gamma-phosphate acting as an alcohol-activation base. Mg2+ ion 2, residues E126 and C198 play a major catalytic role, whereas Mg2+ ion 1 and C198 are responsible for product release) [Dyguda-Kazimierowicz 2007]
Natural substrates and products in Bacillus subtilis: ATP + 4-methyl-5-(2-hydroxyethyl)thiazole -> ADP + 4-methyl-5-(2-phosphonooxyethyl)thiazole (the enzyme is a salvage enzyme in the thiamin biosynthetic pathway and enables the cell to use recycled 4-methyl-5-beta-hydroxyethylthiazole as an alternative to its synthesis from 1-deoxy-D-xylulose-5-phosphate, cysteine, and tyrosine) [Campobasso 2000]
Substrates and products in Bacillus subtilis: ATP + 4-methyl-5-(2-hydroxyethyl)thiazole -> ADP + 4-methyl-5-(2-phosphonooxyethyl)thiazole (phosphate transfer occurs by an inline mechanism) [Campobasso 2000]; ATP + 4-methyl-5-(2-hydroxyethyl)thiazole -> ADP + 4-methyl-5-(2-phosphoethyl)thiazole [Dyguda 2004]; ATP-dependent phosphorylation of small molecules containing hydroxymethyl groups, reaction pathway mapping, molecular mechanism optimization and quantum mechanis calculations on the basis of enzyme crystal structure, PDB code 1C3Q and 1ESQ, overview [Dyguda 2004]
Metals and ions in Bacillus subtilis: Mg2+ (stabilizes the transition state and the phosphoryl goup) [Dyguda 2004]
KM in Bacillus subtilis: modeling of stationary points along the reaction pathway, determination of relative energies of the transition state and product [Dyguda-Kazimierowicz 2007]
Variants in Bacillus subtilis: C198D (increase in catalytic activity, catalytic field predictions) [Dyguda-Kazimierowicz 2007]
Subunits in Bacillus subtilis: as determined from crystallization data the enzyme is a trimer of identical subunits, the active site is formed at the interface between two subunits within the trimer [Campobasso 2000]
Crystal structure in Bacillus subtilis: crystallization by vapor diffusion equilibration, crystal structure at 1.5 A resolution [Campobasso 2000]
Names used in Bacillus subtilis: 4-methyl-5-beta-hydroxyethylthiazole kinase [Dyguda 2004]; the enzyme belongs to the family of ribokinase-like carbohydrate kinases [Dyguda 2004]; ThiK [Dyguda 2004]; THZ kinase [Dyguda 2004]

Protein in [Candida] glabrata: Q6FV03 [Paul 2010]
Natural substrates and products in [Candida] glabrata: ATP + 4-methyl-5-(2-hydroxyethyl)thiazole -> ADP + 4-methyl-5-(2-phosphonooxyethyl)thiazole [Paul 2010]
Cofactors in [Candida] glabrata: ATP [Paul 2010]
Metals and ions in [Candida] glabrata: Mg2+ (required, two ions per enzyme molecule, binding structure involving C467, D340, and E372, overview) [Paul 2010]
Function in [Candida] glabrata: evolution (THI6 is a bifunctional enzyme found in the thiamin biosynthetic pathway in eukaryotes. In prokaryotes, thiamin phosphate synthase and 4-methyl-5-hydroxyethylthiazole kinase are separate gene products) [Paul 2010]; metabolism (THI6 is a bifunctional enzyme of the thiamin biosynthetic pathway) [Paul 2010]; physiological function (the N-terminal domain of THI6 catalyzes the ligation of the thiamin thiazole and pyrimidine moieties to form thiamin phosphate, and the C-terminal domain catalyzes the phosphorylation of 4-methyl-5-hydroxyethylthiazole in a salvage pathway) [Paul 2010]
Subunits in [Candida] glabrata: homohexamer (the six protomers form a cage-like structure. Each protomer is composed of two domains, which are structurally homologous to their monofunctional bacterial counterparts. Two loop regions not found in the bacterial enzymes provide interactions between the two domains) [Paul 2010]
Crystal structure in [Candida] glabrata: purified recombinant detagged enzyme, in complex with beta,gamma-methyleneadenosine 5'-diphosphate, thiamin phosphate, 4-amino-5-hydroxymethyl-2-trifluoromethylpyrimidine diphosphate, or 4-methyl-5-hydroxyethylthiazole phosphate, hanging-drop vapor diffusion method, mixing of0.001 ml protein solution with 0.001 ml of reservoir solution containing 0.1 M HEPES, pH 7.5, 0.2-0.25 M MgCl2, and 25-32% PEG400, 22°C, 2-3 days, method optimization, X-ray diffraction structure determination and analysis at 2.6-3.3 A resolution, modeling [Paul 2010]
Cloning in [Candida] glabrata: expression of His-tagged enzyme in Escherichia coli strain BL21(DE3) [Paul 2010]
Purification in [Candida] glabrata: recombinant His-tagged enzyme from Escherichia coli strain BL21(DE3) by nickel affinity chromatography, cleavage of the tag by TEV protease, and another step of nickel affinity chromatography [Paul 2010]
Names used in [Candida] glabrata: 4-methyl-5-hydroxyethylthiazole kinase (C-terminal domain of TH16) [Paul 2010]; THI6 [Paul 2010]; ThiM [Paul 2010]

Protein in Pyrococcus horikoshii: studied in [Drebes 2011]
Substrates and products in Pyrococcus horikoshii: the active site is located at the interface between adjacent subunits. Each active site contains a thiazole-binding site and a nucleotide-binding site, structure, overview. Asp residue as a catalytic base [Drebes 2011]
Function in Pyrococcus horikoshii: evolution (three-quarters of the residues involved in interfacial regions are conserved, also the amino-acid residues in the nucleotide-binding, magnesium ion-binding and substrate-binding sites are conserved. The overall structure of PhThiK is similar to those of Bacillus subtilis ThiK (BsThiK) and Enterococcus faecalis V583 ThiK (EfThiK)) [Drebes 2011]; the enzyme topology shows the typical ribokinase fold of an alpha/beta protein. Binding of the nucleotide and substrate to the ThiK enzyme do not influence the trimeric quaternary association [Drebes 2011]
Subunits in Pyrococcus horikoshii: monomer structure, docking of ternary complexes, tertiary structure, molecular modelling, overview [Drebes 2011]; trimer (residues involved in hydrogen bonds between subunits in the enzyme trimer, overview) [Drebes 2011]
Crystal structure in Pyrococcus horikoshii: enzyme with a phosphate ion occupying the position of the beta-phosphate of the nucleotide, mixing of 0.001 ml of protein solution containing 1.95 mg/ml protein in 20 mM Tris-HCl containing 200 mM NaCl and 1 mM DTT, pH 8.0, with 0.001 ml of reservoir solution containing 0.1 M CHESS buffer, pH 9.3, and 0.88 M sodium citrate as the precipitant, 20°C, 1 week, 25% v/v glycerol for cryoprotection, X-ray diffraction structure determination and analysis at 1.85 A resolution [Drebes 2011]
Cloning in Pyrococcus horikoshii: expression in Escherichia coli strain BL21-CodonPlus(DE3)-RIL [Drebes 2011]
Purification in Pyrococcus horikoshii: recombinant enzyme from Escherichia coli strain BL21-CodonPlus(DE3)-RIL by gel filtration, anion exchange chromatography to over 95% purity [Drebes 2011]
Names used in Pyrococcus horikoshii: 4-methyl-5-beta-hydroxyethylthiazole kinase [Drebes 2011]; ThiK [Drebes 2011]

Protein in Pyrococcus horikoshii OT3: thiM (O58877) [Jeyakanthan 2009]
Metals and ions in Pyrococcus horikoshii OT3: Mg2+ (amino-acid residues in the magnesium ion-binding site are conserved) [Jeyakanthan 2009]
Subunits in Pyrococcus horikoshii OT3: homotrimer (3 * 28950 Da, crystal structure, calculated) [Jeyakanthan 2009]
Molecular weight in Pyrococcus horikoshii OT3: 28950 Da (3 * 28950 Da, crystal structure, calculated) [Jeyakanthan 2009]
Crystal structure in Pyrococcus horikoshii OT3: precipitant: sodium citrate, pH 9.3, 293 K [Jeyakanthan 2009]
Cloning in Pyrococcus horikoshii OT3: expressed in Escherichia coli BL21-CodonPlus(DE3)-RIL [Jeyakanthan 2009]
Purification in Pyrococcus horikoshii OT3: heat treatment (363 K, 13 min), centrifugation, ion exchange chromatography, hydroxyapatite chromatography, gel filtration, [Jeyakanthan 2009]
Names used in Pyrococcus horikoshii OT3: 4-methyl-5-beta-hydroxyethylthiazole kinase [Jeyakanthan 2009]

Protein in Arabidopsis thaliana: THIM (Q9LIQ4) [Yazdani 2013]
Natural substrates and products in Arabidopsis thaliana: ATP + 4-methyl-5-(2-hydroxyethyl)thiazole -> ADP + 4-methyl-5-(2-phosphonooxyethyl)thiazole [Yazdani 2013]
Cloning in Arabidopsis thaliana: expressed in an Escherichia thiM deletion strain [Yazdani 2013]
Names used in Arabidopsis thaliana: At3g24030 [Yazdani 2013]; thiazole kinase [Yazdani 2013]; ThiM [Yazdani 2013]; THZ kinase [Yazdani 2013]

Protein in Zea mays: THIM (K7VCB9) [Yazdani 2013]
Natural substrates and products in Zea mays: ATP + 4-methyl-5-(2-hydroxyethyl)thiazole -> ADP + 4-methyl-5-(2-phosphonooxyethyl)thiazole [Yazdani 2013]
Cloning in Zea mays: expressed in an Escherichia thiM deletion strain [Yazdani 2013]
Names used in Zea mays: GRMZM2G094558 [Yazdani 2013]; thiazole kinase [Yazdani 2013]; ThiM [Yazdani 2013]; THZ kinase [Yazdani 2013]

Protein in Rhizobium leguminosarum: bv. viciae strain 3841 [Karunakaran 2006]
Substrates and products in Rhizobium leguminosarum: ATP + 4-methyl-5-(2-hydroxyethyl)thiazole -> ADP + 4-methyl-5-(2-phosphonooxyethyl)thiazole [Karunakaran 2006]
Cofactors in Rhizobium leguminosarum: ATP [Karunakaran 2006]
Names used in Rhizobium leguminosarum: 4-methyl-5-(beta-hydroxyethyl) thiazole kinase [Karunakaran 2006]; ThiM [Karunakaran 2006]; THZ kinase [Karunakaran 2006]

Protein in Staphylococcus aureus MRSA252: thiM (Q6GEY3) [Drebes 2016]
Natural substrates and products in Staphylococcus aureus MRSA252: ATP + 4-methyl-5-(2-hydroxyethyl)thiazole -> ADP + 4-methyl-5-(2-phosphooxyethyl)thiazole [Drebes 2016]
Substrates and products in Staphylococcus aureus MRSA252: ATP + 1,3,5-trimethyl-4-(2-hydroxyethyl)pyrazole => ADP + 2-(1,3,5-trimethyl-1H-pyrazol-4-yl)ethyl phosphate (cpd1) [Drebes 2016]; ATP + 2-methyl-3-(2-hydroxyethyl)imidazole => ADP + 2-(2-methyl-1H-imidazol-1-yl)ethyl phosphate (cpd2) [Drebes 2016]; enzyme-substrate binding structure analysis, overview [Drebes 2016]

Protein in Pyrococcus horikoshii OT-3: studied in [Drebes 2011]
Substrates and products in Pyrococcus horikoshii OT-3: the active site is located at the interface between adjacent subunits. Each active site contains a thiazole-binding site and a nucleotide-binding site, structure, overview. Asp residue as a catalytic base [Drebes 2011]

References:
[Camiener 1960] Camiener, G.W.; Brown, G.M. The biosynthesis of thiamine. 2. Fractionation of enzyme system and identification of thiazole monophosphate and thiamine monophosphate as intermediates (1960), J. Biol. Chem., 235, 2411-2417.
[Kawasaki 1993] Kawasaki, Y. Copurification of hydroxyethylthiazole kinase and thiamine-phosphate pyrophosphorylase of Saccharomyces cerevisiae: characterization of hydroxyethylthiazole kinase as a bifunctional enzyme in the thiamine biosynthetic pathway (1993), J. Bacteriol., 175, 5153-5158.
[Campobasso 2000] Campobasso, N.; Mathews, II; Begley, T.P.; Ealick, S.E. Crystal structure of 4-methyl-5-beta-hydroxyethylthiazole kinase from Bacillus subtilis at 1.5 A resolution (2000), Biochemistry, 39, 7868-7877.
[Dyguda 2004] Dyguda, E.; Szefczyk, B.; Sokalski, W.A. The mechanism of phosphoryl transfer reaction and the role of active site residues on the basis of ribokinase-like kinases (2004), Int. J. Mol. Sci., 5, 141-153.
[Karunakaran 2006] Karunakaran, R.; Ebert, K.; Harvey, S.; Leonard, M.E.; Ramachandran, V.; Poole, P.S. Thiamine is synthesized by a salvage pathway in Rhizobium leguminosarum bv. viciae strain 3841 (2006), J. Bacteriol., 188, 6661-6668.
[Dyguda-Kazimierowicz 2007] Dyguda-Kazimierowicz, E.; Sokalski, W.A.; Leszczynski, J. Non-empirical study of the phosphorylation reaction catalyzed by 4-methyl-5-beta-hydroxyethylthiazole kinase: relevance of the theory of intermolecular interactions (2007), J. Mol. Model., 13, 839-849.
[Jeyakanthan 2009] Jeyakanthan, J.; Thamotharan, S.; Velmurugan, D.; Rao, V.S.; Nagarajan, S.; Shinkai, A.; Kuramitsu, S.; Yokoyama, S. New structural insights and molecular-modelling studies of 4-methyl-5-beta-hydroxyethylthiazole kinase from Pyrococcus horikoshii OT3 (PhThiK) (2009), Acta Crystallogr. Sect. F, 65, 978-986.
[Drebes 2011] Drebes, J.; Perbandt, M.; Wrenger, C.; Betzel, C. Purification, crystallization and preliminary X-ray diffraction analysis of ThiM from Staphylococcus aureus (2011), Acta Crystallogr. Sect. F, 67, 479-481.
[Paul 2010] Paul, D.; Chatterjee, A.; Begley, T.P.; Ealick, S.E. Domain organization in Candida glabrata THI6, a bifunctional enzyme required for thiamin biosynthesis in eukaryotes (2010), Biochemistry, 49, 9922-9934.
[Tani 2016] Tani, Y.; Kimura, K.; Mihara, H. Purification and properties of 4-methyl-5-hydroxyethylthiazole kinase from Escherichia coli (2016), Biosci. Biotechnol. Biochem., 80, 514-517.
[Yazdani 2013] Yazdani, M.; Zallot, R.; Tunc-Ozdemir, M.; de Crecy-Lagard, V.; Shintani, D.K.; Hanson, A.D. Identification of the thiamin salvage enzyme thiazole kinase in Arabidopsis and maize (2013), Phytochemistry, 94, 68-73.
[Drebes 2016] Drebes, J.; Kuenz, M.; Windshuegel, B.; Kikhney, A.G.; Mueller, I.B.; Eberle, R.J.; Oberthuer, D.; Cang, H.; Svergun, D.I.; Perbandt, M.; Betzel, C.; Wrenger, C. Structure of ThiM from vitamin B1 biosynthetic pathway of Staphylococcus aureus - insights into a novel pro-drug approach addressing MRSA infections (2016), Sci. Rep., 6, 22871 .